MNXR117430: reaction in the MetaNetX namespace

Reaction: GDP-2-acetamido-2,6-dideoxy-alpha-D-xylo-hexos-4-ulose (MNXM11648) + H2O (WATER) = GDP-N-acetyl-D-glucosamine (MNXM11656)
Mass and charge balanced.
Compounds:
- GDP-2-acetamido-2,6-dideoxy-alpha-D-xylo-hexos-4-ulose (MNXM11648; metacycM:CPD-13162), C18H24N6O15P2, charge -2, SMILES CC(=O)N[C@H]1[C@@H](OP(=O)([O-])OP(=O)([O-])OC[C@H]2O[C@@H](N3C=NC4=C3N=C(N)NC4=O)[C@H](O)[C@@H]2O)O[C@H](C)C(=O)[C@@H]1O
- H2O (WATER; mnx:WATER), H2O, charge 0, SMILES [H]O[H]
- GDP-N-acetyl-D-glucosamine (MNXM11656; metacycM:CPD-13161), C18H26N6O16P2, charge -2, SMILES CC(=O)N[C@H]1[C@@H](OP(=O)([O-])OP(=O)([O-])OC[C@H]2O[C@@H](N3C=NC4=C3N=C(N)NC4=O)[C@H](O)[C@@H]2O)O[C@H](CO)[C@@H](O)[C@@H]1O
EC numbers: 4.2.1

The same reaction in each source database:
- MetaCyc RXN-12233: GDP-N-acetyl-D-glucosamine => GDP-2-acetamido-2,6-dideoxy-alpha-D-xylo-hexos-4-ulose + H2O
- ModelSEED rxn47911: GDP-N-acetyl-D-glucosamine = H2O + GDP-2-acetamido-2,6-dideoxy-alpha-D-xylo-hexos-4-ulose
